Receptor: PLXNA1+KDR
Organism: Homo sapiens

Ligands in cell-cell communication lists:
SEMA6D (Semaphorin-6D): listed by CellChatDB v2, CellPhoneDB v5, ICELLNET v2; SEMA6 signalling; cell-cell contact; Signaling by Semaphorin; ligand-receptor; Semaphorin; PMID 22325954, 19176370